Identification of erythrocyte proteins bound to exported P. falciparum proteins

Organism: Plasmodium falciparum 3D7
Source: Malaria Parasite Metabolic Pathways (MPMP)

Category: Physiology > Protein Export

Proteins in the map:
- PF3D7_1401600: Plasmodium exported protein (PHISTb), unknown function; MEC domain-containing protein
- PF3D7_0402400: Plasmodium exported protein, unknown function gametocyte exported protein 18
- PF3D7_0936400: ring-exported protein 4
- PF3D7_1039100
- PF3D7_0532600: Plasmodium exported protein, unknown function
- PF3D7_0800600: Plasmodium exported protein (PHISTa), unknown function
- PF3D7_0101200
- PF3D7_0500800
- PF3D7_0301500
